Alachlor: biotransformation pathway (enviPath, community package)

Alachlor is an aniline herbicide used to control annual grasses and broadleaf weeds in field corn, soybeans, and peanuts. It is a selective systemic herbicide, absorbed by germinating shoots and roots. It works by interfering with the plant`s ability to produce protein and elongate roots. When directly applied to soil, it may leach into groundwater and thereby pose a potential health hazard to humans and animals (Sette et al., 2004). Alachlor is degraded by many soil microorganisms, although no pure or mixed cultures able to extensively degrade or mineralize alachlor have been reported. Bacteria and fungi can degrade alachlor through co-metabolism. Sette et al., (2004) used six highly tolerant streptomycete strains in their studies and identified the main biodegradation products as dechlorinated indole compounds, a quinoline derivative compound and a chlorinated indole derivative. Of all the strains reported to degrade alachlor, strain LS182 did not generate the carcinogenic product 2,6-diethylaniline. Hence, LS182 strain may be the best strain to use in bioremediation of alachlor. Reactions A-C, below, all occur spontaneously, in water without microbial inocula. These abiotic reactions are predominently hydrolyses, including dehalogenation and amide hydrolysis, but include more complex reactions as well. The alachlor hydrolase reaction is enzyme-mediated, but also occurs at a slower rate abiotically (Sette et al., 2004). Alachlor can be detoxified by displacement of the chlorine group with a thiol (e.g. glutathione, coenzyme A, cysteine) to produce an alachlor-thiol conjugate. These reactions occur both abiotically and enzymatically via glutathione-S-transferase (GST). Soil microorganisms with GST activity have been shown to product alachlor-cysteine and alachlor-cysteine-glycine conjugates ([http://www.ncbi.nlm.nih.gov/pubmed/16534956|Zablotowicz et al., 1995]). Further enzymatic oxidation of these conjugates produce alachlor-ESA (ethyl sulfonic acid) ([http://www.ncbi.nlm.nih.gov/pubmed/9561822|Stamper et al., 1998]). Possible metabolites of alachlor-ESA found in soil and groundwater include alachlor-OA (oxanilic acid) ([http://www.ncbi.nlm.nih.gov/pubmed/15543734|Postle et al., 2004]) and N-(2,6-Diethylphenyl)-ESA ([http://www.ncbi.nlm.nih.gov/pubmed/12102310|Thurman et al., 2002]). Tiedje et al., (1975) studied the degradation of alachlor by the soil fungus, Chaetomium globosum, and identified four metabolites: 2-Chloro-2`,6`-diethylacetanilide, 2,6-Diethyl-N-(methoxymethyl)aniline, 2,6-Diethylaniline and 1-Chloroacetyl-2,3-dihydro-7-ethylindole.

Transformation steps:
1. 2,6-Diethyl-N-(methoxymethyl)aniline (CCC1=CC=CC(=C1NCOC)CC) => N-(2,6-Diethylphenyl)-methyleneamine (CCC1=CC=CC(=C1N=C)CC)
2. 2,6-Diethyl-N-(methoxymethyl)aniline (CCC1=CC=CC(=C1NCOC)CC) => 7-Ethyl-3-methyl-2-methoxy-2,3-dihydroindole (CCC1=CC=CC2=C1NC(C2C)OC)
3. 2,6-Diethyl-N-(methoxymethyl)aniline (CCC1=CC=CC(=C1NCOC)CC) => 2,6-Diethylaniline (CCC1=CC=CC(=C1N)CC)
4. Alachlor (CCC1=CC=CC(=C1N(COC)C(=O)CCl)CC) => Chloroacetate (C(C(=O)[O-])Cl)
5. Alachlor (CCC1=CC=CC(=C1N(COC)C(=O)CCl)CC) => 2-Chloro-2`,6`-diethylacetanilide (CCC1=CC=CC(=C1NC(=O)CCl)CC)
6. Alachlor (CCC1=CC=CC(=C1N(COC)C(=O)CCl)CC) => 2-Hydroxy-2`,6`-diethyl-N-acetanilide (CCC1=CC=CC(=C1N(COC)C(=O)CO)CC)
7. N-(2,6-Diethylphenyl)-methyleneamine (CCC1=CC=CC(=C1N=C)CC) => 2-Ethenyl-6-ethyl-N-methylideneaniline (C=CC1=CC=CC(=C1N=C)CC)
8. 2-Chloro-2`,6`-diethylacetanilide (CCC1=CC=CC(=C1NC(=O)CCl)CC) => 2,6-Diethylaniline (CCC1=CC=CC(=C1N)CC)
9. 2-Chloro-2`,6`-diethylacetanilide (CCC1=CC=CC(=C1NC(=O)CCl)CC) => 1-Chloroacetyl-2,3-dihydro-7-ethylindole (CCC1=CC=CC2=C1N(CC2)C(=O)CCl)
10. 2-Hydroxy-2`,6`-diethyl-N-acetanilide (CCC1=CC=CC(=C1N(COC)C(=O)CO)CC) => N-(2,6-Diethylphenyl)-2-hydroxyacetamide (CCC1=CC=CC(=C1NC(=O)CO)CC)
11. 2-Ethenyl-6-ethyl-N-methylideneaniline (C=CC1=CC=CC(=C1N=C)CC) => 8-Ethylquinoline (CCC1=CC=CC2=C1N=CC=C2)
12. 2-Ethenyl-6-ethyl-N-methylideneaniline (C=CC1=CC=CC(=C1N=C)CC) => 7-Ethyl-N-methylindole (CCC1=CC=CC2=C1N(C)C=C2)
13. 1-Chloroacetyl-2,3-dihydro-7-ethylindole (CCC1=CC=CC2=C1N(CC2)C(=O)CCl) => Chloroacetate (C(C(=O)[O-])Cl)
14. N-(2,6-Diethylphenyl)-2-hydroxyacetamide (CCC1=CC=CC(=C1NC(=O)CO)CC) => Glycolate (C(C(=O)[O-])O)